Kinetic measurements of one enzymatic reaction
Rattus norvegicus: glutamine---pyruvate transaminase (EC 2.6.1.15).
  - forward direction; rate law Michaelis-Menten; pH 8.4, 37 °C; Vmax 1.694e-05 mol s^-1 g^-1, concentration(2-Oxoglutaramate) 0.08 M, concentration(L-Methionine S-oxide) 0 to 0.02 M, Km(L-Methionine S-oxide) 0.002 M

Reaction: 2-Oxoglutaramate + L-Methionine S-oxide <-> L-Glutamine + 4-Methylsulfinyl-2-oxobutanoate (SABIO-RK)
MetaNetX Reaction: MNXR129656